TEP1: pathway-derived functional interactions
Reactome functional interaction network. Organism: Homo sapiens.

TEP1 is acted on by [activation] TNKS.
TEP1 is functionally linked, without direction, to [predicted, same complex, shared input] TERT.
TEP1 is functionally linked, without direction, to [same reaction] MAPK3.